Reaction: L-leucine + L-threonine + L-cysteine = Cystyl-Leucyl-Threonine + 2 H2O
Mass and charge balanced.

The same reaction in each source database:
- BiGG: L-Cysteine + L-Leucine + L-Threonine = 2 H2O H2O + Cystyl-Leucyl-Threonine
- VMH: 2 Water + Cystyl-Leucyl-Threonine => L-cysteine + L-threonine + L-leucine

Names: Metabolism (Formation/Degradation) of CysLeuThr

Source identifiers: BiGG CYSLEUTHRr, VMH CYSLEUTHRr
MetaNetX MNXR155441
